# Morphine sulfate and naltrexone hydrochloride
KEGG drug D11670
Also called: Embeda (TN)

Properties
- Component: Morphine sulfate, Naltrexone hydrochloride

Efficacy
- Analgesic

Cross-references
- CAS: 1131418-84-2
- PubChem: 405226537
- » Japanese version   » Back
